magnesium in an organism that the file does not name
Subsystem of OptFlux repository model iBif452, a genome-scale metabolic model of an organism that the file does not name. It holds 2 reactions and 2 genes.

reaction | equation | compartment | EC | gene rule | PMID
magnesium (Mg+2) transport in/out via proton antiport (periplasm) | 2 H+ [cytosol] + magnesium_Mg [extraorganism] → 2 H+ [extraorganism] + magnesium_Mg [cytosol] | several | - | BIFADO_00079 and BIFADO_01290 | -
magnesium (+2) transport in via diffusion | magnesium_Mg [extraorganism] → magnesium_Mg [cytosol] | several | - | BIFADO_00079 | -

Genes: BIFADO_00079, BIFADO_01290